Natural Composition and Biosynthetic Pathways of Alkaloids in Medicinal Dendrobium Species
Natural Composition and Biosynthetic Pathways of Alkaloids in Medicinal Dendrobium Species. Cheng Song, et al. Front Plant Sci. 2022;13:850949. PMC9121007, F6

A plausible biosynthesis pathway of phthalide alkaloids. The dashed box represents the putative enzymes. The dashed arrow represents the speculated pathway. Shikimate kinase (SK), 5-enolpyruvylshikimate 3-phosphate synthase (EPSPS), chorismate synthase (CS), isochorismate synthase (ICS), citrate synthase (CSY), aconitate hydratase (ACO), isocitrate dehydrogenase (ICDH)，2-succinyl-5-enolpyruvyl-6-hydroxy-3-cyclohexene-1-carboxylic acid synthase (SEPHCHC synthase), 2-succinyl-6-hydroxy-2,4-cyclohexadiene-1-carboxylate synthase (SHCHC synthase), o-succinylbenzoate synthase (OSBS). O-succinylbenzoate served as the core structure for the biosynthesis of the phthalide alkaloid, which is produced via the catalysis of OSBS.

Text mining of the figure suggests these Mus musculus genes: oh, H20, Cs
